Organism: Homo sapiens
Source: CORUM
Cell line: HEK293 cells
Purification: anti tag coimmunoprecipitation
Reference: PMID 17823124

Subunits (3):
- TANK (TRAF family member associated NFKB activator): TRAF family member-associated NF-kappa-B activator
- TBK1 (TANK binding kinase 1): Serine/threonine-protein kinase TBK1
- TRAF3 (TNF receptor associated factor 3): TNF receptor-associated factor 3

Complex: TANK-TBK1-TRAF3 complex
Functions: response to lipopolysaccharide; defense response to bacterium; innate immune response
